# Progabide (USAN/INN)
KEGG drug D05621
Also called: Gabren (TN)

Properties
  Formula: C17H16ClFN2O2
  Exact mass: 334.0884
  Mol weight: 334.77

Efficacy
  Anticonvulsant, Muscle relaxant

Targets
  GABBR
  GABRA1

Pathways of the targets
  Neuroactive ligand-receptor interaction (hsa04080)
  GABAergic synapse (hsa04727)

Class
  Neuropsychiatric agent
  DG03199  Antiepileptic agent
  DG02037  GABA mimetic antiepileptic

Classification
  Anatomical Therapeutic Chemical (ATC) classification > N NERVOUS SYSTEM > N03 ANTIEPILEPTICS > N03A ANTIEPILEPTICS > N03AG Fatty acid derivatives > N03AG05 Progabide
  Drug groups > Neuropsychiatric agent > DG03199  Antiepileptic agent > DG02037  GABA mimetic antiepileptic
  Target-based classification of drugs > G Protein-coupled receptors > Metabotropic glutamate receptor family > GABA (metabotropic) > GABBR
  Target-based classification of drugs > Ion channels > Ligand-gated ion channels > GABA (ionotropic) > GABRA1

Comment
  Fatty acid derivative
  ATC code: N03AG05

Cross-references
  CAS: 62666-20-0
  PubChem: 47207284
  LigandBox: D05621
  NIKKAJI: J19.587A
